Organism: Mus musculus

Receptors in cell-cell communication lists:
1. Kcnj6 (G protein-activated inward rectifier potassium channel 2): listed by CellTalkDB; PMID 27074662

Ligand: Gng11
Protein name: Guanine nucleotide-binding protein G(I)/G(S)/G(O) subunit gamma-11